4930511M11Rik: innate immunity interactions
Curated in InnateDB. Organism: Mus musculus.

4930511M11Rik interacts with Tal1 (physical association; 4930511M11Rik dna). chromatin immunoprecipitation assay, hematopoietic progenitor cell, hematopoietic cell line, PMID 19346495